ABCA11P (Homo sapiens): relations recorded in Comparative Toxicogenomics Database
Pathway Commons computed the links between genes from records about chemicals. Many just mean that two genes share a chemical or a treatment in the cited papers.

ABCA11P has its expression controlled by INS [PMID 28628672].
ABCA11P is affected by 3-isobutyl-1-methyl-7H-xanthine [PMID 28628672]; 4,4'-sulfonyldiphenol [PMID 28628672]; Docetaxel [PMID 19944135]; aristolochic acid A [PMID 33212167]; avobenzone [PMID 31016361]; bisphenol A [PMID 28628672]; bisphenol F [PMID 28628672]; dexamethasone [PMID 28628672]; dicrotophos [PMID 28302478]; formaldehyde [PMID 20655997]; indometacin [PMID 28628672]; kojic acid [PMID 16595896]; sodium arsenite [PMID 34032870]; valproic acid [PMID 37505509].